Pathway figure: Interplay between enteroviruses and the host autophagy pathway
Paper: The Intertwined Life Cycles of Enterovirus and Autophagy. Yasir Mohamud, et al. Virulence. 2019;10(1):470-480. PMC6550542, Figure 2
Candidate Homo sapiens genes, from OCR of the figure and alias matching: IFNA1, NBR1, CALCOCO2, SNAP29

Caption: Interplay between enteroviruses and the host autophagy pathway. Major members of enteroviruses have been shown to subvert the host autophagy machinery at different phases of viral life cycle to enhance viral growth and for immune escape. (1) Viral entry. Autophagy core proteins benefit echovirus 7 entry, likely through regulation of the endocytic pathway. During PV, CVB1, and CVB3 infection, PLA2G16 is recruited to the fragmented endosome to antagonize the function of galectin-8 in initiating autophagic degradation of viral RNA genome. (2) Viral replication. Autophagosome-lysosome fusion is blocked during CVB3, PV, and EV-D68 infection through viral protease 3C-induced cleavage of SNAP29. Accumulation of autophagosomes appears to favor viral replication by offering replication membranes for PV, CVB3, EV-D68, and EV-A71. (3) Viral maturation. Formation of acidified amphisomes is required for EV (e.g., PV, EV-D68, EV-A71) maturation to generate infectious viruses. (4) Viral release through AWOL. EVs (e.g., PV, EV-D68, EV-A71, CVB3, and HRV2) utilize autophagosomes as envelopes for non-lytic viral exit. (4) Immune evasion. Autophagy receptor SQSTM1 is cleaved by viral protease 2A during CVB3, PV, EV-D68, and HRV1A infection (cleavage of NBR1 is also observed during CVB3 infection) to counteract virophagy-mediated clearance of viral particles/components. CALCOCO2 exhibits a pro-viral function toward CVB3 via inhibiting type I IFN signaling. Enhanced autophagy during EV-A71 and CVA16 infection was shown to benefit viruses by suppressing TLR7-mediated type I IFN signaling. PV, poliovirus; CVB, coxsackievirus B; CVA, coxsackievirus A; EV, enterovirus; HRV, human rhinovirus; SNAP29, synaptosomal-associated protein 29; SQSTM1, sequestosome 1, NBR1, neighbor of BRCA1; CALCOCO2, calcium binding and coiled-coil domain-containing protein 2; AWOL, autophagosome-mediated exit without lysis; IFN, interferon.
